ABCC4: innate immunity interactions
Curated in InnateDB. Organism: Homo sapiens.

ERBB2IP physically interacts with ABCC4 (physical interaction). peptide array, PMID 15123239; unspecified method, PMID 15123239